Phospholipid metabolism in Staphylococcus epidermidis (strain ATCC 35984 / DSM 28319 / BCRC 17069 / CCUG 31568 / BM 3577 / RP62A)

Class: Lipid metabolism

Member: Phosphate acyltransferase, gene plsX (SERP0795), UniProt Q5HPW2, EC 2.3.1.274
  a fatty acyl-[ACP] + phosphate = an acyl phosphate + holo-[ACP] [RHEA:42292]
  Location: Cytoplasm
  Evidence for the pathway: by sequence model
Member: Glycerol-3-phosphate acyltransferase, gene plsY (SERP0924), UniProt Q5HPI7, EC 2.3.1.275
  an acyl phosphate + sn-glycerol 3-phosphate = a 1-acyl-sn-glycero-3-phosphate + phosphate [RHEA:34075]
  Location: Cell membrane; Multi-pass membrane protein
  Function: Catalyzes the transfer of an acyl group from acyl-phosphate (acyl-PO(4)) to glycerol-3-phosphate (G3P) to form lysophosphatidic acid (LPA). This enzyme utilizes acyl-phosphate as fatty acyl donor, but not acyl-CoA or acyl-ACP.
  Evidence for the pathway: by sequence model
